MS8535
Type: synthetic organic

Targets:
1. spindlin 1 [SPIN1] (inhibitor, binding; pKd 7.5; human; PMID 38533580)
2. spindlin 1 [SPIN1] (inhibitor, inhibition; pIC50 6.7; human; PMID 38533580)